# Haloxydine
KEGG compound C19091

[Properties]
- Formula: C5HCl2F2NO
- Exact mass: 198.9403
- Mol weight: 199.97

[Classification]
- Pesticides > Obsolete pesticides > Herbicides > Others

[Cross-references]
- CAS: 2693-61-0
- PubChem: 124489763
